Organism: Escherichia coli K-12 MG1655
Source: ECMDB

## Reactions of these enzymes among the pathway's metabolites
1. Tetrahydrofolic acid + L-Serine <=> 5,10-Methylene-THF + Glycine + Water; enzyme: Serine hydroxymethyltransferase (glyA)

## Proteins
Serine hydroxymethyltransferase (glyA, b2551, P0A825); Serine transporter (sdaC, b2796, P0AAD6); Serine/threonine transporter sstT (sstT, Z4442, P0AGE5); Threonine/serine transporter tdcC (tdcC, ECDH10B_3290, B1XGT1)

## Metabolites
5,10-Methylene-THF; Glycine; Hydrogen ion; L-Serine; Sodium; Tetrahydrofolic acid; Water

Pathway: GLYCINE BIOSYNTHESIS (PW000808)